MNXR168960: lipid A phosphoethanolamine transferase

Reaction: a 1,2-diacyl-sn-glycero-3-phosphoethanolamine + H(+) + lipid A (E. coli) = a 1,2-diacyl-sn-glycerol + lipid A 4'-(2-aminoethyl diphosphate) (E. coli)
Mass and charge balanced.
Compounds:
- a 1,2-diacyl-sn-glycero-3-phosphoethanolamine (MNXM1108118; chebi:64612), C7H12NO8P*2, charge 0, SMILES [*]C(=O)OC[C@H](COP(=O)([O-])OCC[NH3+])OC([*])=O
- H(+) (MNXM1; mnx:PROTON), H, charge 1, SMILES [H+]
- lipid A (E. coli) (MNXM4655; chebi:134257), C94H174N2O25P2, charge -4, SMILES CCCCCCCCCCCCCC(=O)O[C@H](CCCCCCCCCCC)CC(=O)O[C@@H]1[C@@H](NC(=O)C[C@@H](CCCCCCCCCCC)OC(=O)CCCCCCCCCCC)[C@H](OC[C@H]2O[C@H](OP(=O)([O-])[O-])[C@H](NC(=O)C[C@H](O)CCCCCCCCCCC)[C@@H](OC(=O)C[C@H](O)CCCCCCCCCCC)[C@@H]2O)O[C@H](CO)[C@H]1OP(=O)([O-])[O-]
- a 1,2-diacyl-sn-glycerol (MNXM1108364; chebi:17815), C5H6O5*2, charge 0, SMILES [*]C(=O)OC[C@H](CO)OC([*])=O
- lipid A 4'-(2-aminoethyl diphosphate) (E. coli) (MNXM728871; chebi:87097), C96H181N3O28P3, charge -3, SMILES CCCCCCCCCCCCCC(=O)O[C@H](CCCCCCCCCCC)CC(=O)O[C@@H]1[C@@H](NC(=O)C[C@@H](CCCCCCCCCCC)OC(=O)CCCCCCCCCCC)[C@H](OC[C@H]2O[C@H](OP(=O)([O-])[O-])[C@H](NC(=O)C[C@H](O)CCCCCCCCCCC)[C@@H](OC(=O)C[C@H](O)CCCCCCCCCCC)[C@@H]2O)O[C@H](CO)[C@H]1OP(=O)([O-])OP(=O)([O-])OCC[NH3+]
EC numbers: 2.7.8.43 (lipid A phosphoethanolamine transferase)

The same reaction in each source database:
- Rhea 46900: lipid A (E. coli) + a 1,2-diacyl-sn-glycero-3-phosphoethanolamine + H(+) = lipid A 4'-(2-aminoethyl diphosphate) (E. coli) + a 1,2-diacyl-sn-glycerol
